# (S)-4-Hydroxymandelate + Acceptor <=> 4-Hydroxyphenylglyoxylate + Reduced acceptor
KEGG reaction R04160

## Equation
(S)-4-Hydroxymandelate + Acceptor <=> 4-Hydroxyphenylglyoxylate + Reduced acceptor

## Compounds
- Acceptor (C00028)
- Reduced acceptor (C00030)
- (S)-4-Hydroxymandelate (C03198, C8H8O4)
- 4-Hydroxyphenylglyoxylate (C03590, C8H6O4)

## Substrate-product pairs
- (S)-4-Hydroxymandelate / 4-Hydroxyphenylglyoxylate (RC00240)

## Pathways
- Aminobenzoate degradation (map00627)
- Microbial metabolism in diverse environments (map01120)

## Enzymes
- (S)-mandelate dehydrogenase (EC 1.1.99.31)

## Orthologs
- (S)-mandelate dehydrogenase (mdlB, K15054)
